3PG-factor 420 biosynthesis (MetaCyc pathway; reactions matched in BKMS-react)

1. 5,10-methylenetetrahydromethanopterin + oxidized coenzyme F420 + H+ = 5,10-methenyltetrahydromethanopterin + reduced coenzyme F420
   enzyme: methylenetetrahydromethanopterin dehydrogenase (EC 1.5.98.1)
   note: natural substrates, generic, protein
   ids: KEGG R04456; MetaCyc 1.5.99.9-RXN; BRENDA BR1328
2. 5-amino-6-(D-ribitylamino)uracil + L-tyrosine + S-adenosyl-L-methionine = 5-amino-5-(4-hydroxybenzyl)-6-(D-ribitylimino)-5,6-dihydrouracil + 2-iminoacetate + L-methionine + 5'-deoxyadenosine
   enzyme: 5-amino-6-(D-ribitylamino)uracil-L-tyrosine 4-hydroxyphenyl transferase (EC 2.5.1.147)
   note: natural substrates
   ids: MetaCyc RXN-19229; BRENDA BR52490
3. 5-amino-5-(4-hydroxybenzyl)-6-(D-ribitylimino)-5,6-dihydrouracil + S-adenosyl-L-methionine = 7,8-didemethyl-8-hydroxy-5-deazariboflavin + NH3 + L-methionine + 5'-deoxyadenosine
   enzyme: 7,8-didemethyl-8-hydroxy-5-deazariboflavin synthase (EC 4.3.1.32)
   note: natural substrates
   ids: MetaCyc RXN-19230; BRENDA BR52491
4. 3-phospho-D-glycerate + GTP = 3-(D-glyceryl)-diphospho-5'-guanosine + diphosphate
   enzyme: 3-phospho-D-glycerate guanylyltransferase (EC 2.7.7.106)
   note: natural substrates
   ids: MetaCyc RXN-21091; BRENDA BR53120
5. 3-(D-glyceryl)-diphospho-5'-guanosine + 7,8-didemethyl-8-hydroxy-5-deazariboflavin = oxidized 3PG-factor 420-0 + GMP + H+
   enzyme: 2-phospho-L-lactate transferase (EC 2.7.8.28)
   note: natural substrates, generic, protein
   ids: MetaCyc RXN-21090
Gene names in square brackets are Swiss-Prot proteins with that EC number.